Molecular mechanism of CS-induced hepatocellular damage
Cigarette Smoke Contributes to the Progression of MASLD: From the Molecular Mechanisms to Therapy. Jiatong Xu, et al. Cells. 2025 Feb;14(3). PMC11816580, F2

The molecular mechanism of CS-induced hepatocellular damage. CS can trigger the injury and death of hepatocytes through oxidative stress, inflammation, and apoptosis-related signaling pathways. The black arrows represent the progression of molecular mechanism in MASLD. The red arrows represent the positive or negative effect of CS exposure on development and progression of MASH. The red cross mark represents CS exposure can inhibit the transcription of Acsl3 and Mel. Abbreviations: CISD3: CDGSH iron sulfur domain 3; Drp1-S637: dynamin-related protein 1 serine 637; MDA: malondialdehyde; CYP2E1: cytochrome P450, family 2, subfamily E, polypeptide 1; NOS2: nitric oxide synthase 2; 4-HNE: 4-hydroxynonenal; SOD: superoxide dismutase; CAT: catalase; GSH: glutathione; HO-1: heme oxygenase 1; ROS: reactive oxygen species; PARD: programmed death receptor; NAD+: nicotinamide adenine dinucleotide; Sir1: silent information regulator 1; PINK1: PTEN-induced putative kinase; NRF1/2: nuclear respiratory factor 1; NF-κB: nuclear factor-kappa B; ERK: extracellular regulated protein kinase; PI3K/Akt: phosphatidylinositol-3-kinase/protein kinase B; IR: insulin resistance; PKC: protein kinase C; PPARα: peroxisome proliferator-activated receptor α; SREBP1c: sterol regulatory element-binding protein-1c; TGs: triglycerides; KCs: Kupffer cells; SMPD3: sphingomyelin phosphodiesterase 3; AMPKα1: AMP-activated protein kinase; TNF-α: tumor necrosis factor α; IL: interleukin; GM-CSF: granulocyte–macrophage colony-stimulating factor; NLRP3/6: Nod-like receptor protein 3/6; ER stress: endoplasmic reticulum stress; PERK: protein kinase RNA-like ER kinase; eIF2α: eukaryotic initiation factor 2; CHOP: CCAAT–enhancer-binding protein homologous protein; Bcl2: B-cell lymphoma-2; Bax: Bcl-2 associated X protein; APAF1: apoptotic peptidase activating factor-1; GSDMD: gasdermin D; TRAIL: tumor necrosis factor-related apoptosis-inducing ligand; Fas-L: Fas ligand; FADD: Fas-associating protein with a novel death domain. (This figure was created with biorender.com, accessed on 10 December 2024)

Automatic matches of the figure's words to Homo sapiens gene names (unchecked): CISD3, ME1, TNF, AR, FAS, FADD, BAX, BCL2, CAT, CYP2E1, NOS2, IL13, GSDMD, NLRP3
